EC 2.7.7.9: UTP-glucose-1-phosphate uridylyltransferase (BRENDA) (part 7 of 7)
Reaction: UTP + alpha-D-glucose 1-phosphate = diphosphate + UDP-glucose

Protein in Larix gmelinii: A0A068PCB8 [Li 2014]
Function in Larix gmelinii: physiological function (overexpression of UGPase enhances vegetative growth in transgenic Arabidopsis thaliana and increases the contents of soluble sugars and cellulose, and thickens parenchyma cell walls) [Li 2014]
Source tissue in Larix gmelinii: leaf [Li 2014]; root [Li 2014]; stem (primarily expressed in stem) [Li 2014]
Subunits in Larix gmelinii: x * 53700, calculated [Li 2014]
Molecular weight in Larix gmelinii: 53700 Da [Li 2014]
pI in Larix gmelinii: 5.4 (calculated) [Li 2014]

Protein in Populus tremula x Populus tremuloides: isoforms UGP1, UGP2 [Meng 2007]
Source tissue in Populus tremula x Populus tremuloides: flower (male flower, isoform UGP1 is the predominant transcript) [Meng 2007]; leaf (isoform UGP1 is the predominant transcript. Isoform UGP1, but not UGP2 is upregulated by light and short-term sucrose feeding. Isoform UGP2 is transiently upregulated by cold treatment) [Meng 2007]; apart from root xylem, leaf and male flowers, isoforms UGP1 and UGP2 are expressed in similar amounts. Enzyme activity and protein correlate in all tissues and conditions. UGP isoforms generally have lower expressions than sucrose synthases [Meng 2007]; enzyme activity and protein correlate in all tissues and conditions. UGP isoforms generally have lower expressions than sucrose synthases [Meng 2007]; root (root xylem, isoform UGP1 is the predominant transcript, no upregulation of isoform UGP2 by cold treatment) [Meng 2007]; stem (isoform UGP2 is upregulated by cold treatment) [Meng 2007]

Protein in Aureobasidium pullulans: isolated from sea mud [Pan 2013]
Metals and ions in Aureobasidium pullulans: Mg2+ (required) [Pan 2013]
Function in Aureobasidium pullulans: metabolism (UDPG-pyrophosphorylase is the key enzyme involved in pullulan biosynthesis and pullulan production by Aureobasidium pullulans) [Pan 2013]
Source tissue in Aureobasidium pullulans: cell culture (optimization of pullulan production by evaluation of effects of controlled pH on fermentation time, pullulan production, biomass, and UDPG-pyrophosphorylase activity, overview. The activity of UDPG-pyrophosphorylase reaches a maximum at day 3 and decreases sharply after day 4) [Pan 2013]
pH optimum in Aureobasidium pullulans: 5.5 [Pan 2013]
Temperature optimum in Aureobasidium pullulans: 30 °C (assay at) [Pan 2013]
Names used in Aureobasidium pullulans: UDPG-pyrophosphorylase [Pan 2013]

Protein in Verticillium dahliae: studied in [Deng 2020]
Natural substrates and products in Verticillium dahliae: UTP + alpha-D-glucose 1-phosphate -> diphosphate + UDP-glucose [Deng 2020]
Function in Verticillium dahliae: malfunction (in comparison with wild-type strain V07DF2 and complementation strains, the UGP knocked down mutant 24C9 exhibits sensitivity to sodium dodecyl sulfate (perturbing membrane integrity) and high sodium chloride concentration (high osmotic pressure stress). More than 25% of the conidia of the mutant developed into short and swollen hypha and formed hyperbranching and compact colonies. The mutant exhibits decreased virulence on cotton and tobacco seedlings. The germination of the mutant spores is significantly delayed compared with the wild-type strain on the host roots) [Deng 2020]; metabolism (essential enzyme involved in carbohydrate metabolism) [Deng 2020]; physiological function (the enzyme plays important roles in fungal cell morphogenesis, stress responses, and host infection) [Deng 2020]
Names used in Verticillium dahliae: UDP-glucose pyrophosphorylase [Deng 2020]; UGP [Deng 2020]

Protein in Grifola frondosa: studied in [Zan 2020]
Natural substrates and products in Grifola frondosa: UTP + alpha-D-glucose 1-phosphate -> diphosphate + UDP-glucose [Zan 2020]
Function in Grifola frondosa: physiological function (UDP-glucose pyrophosphorylase gene affects mycelia growth and polysaccharide synthesis) [Zan 2020]
Molecular weight in Grifola frondosa: 53170 Da (calculated from sequence) [Zan 2020]
pI in Grifola frondosa: 6.85 (calculated from sequence) [Zan 2020]
Names used in Grifola frondosa: gfugp [Zan 2020]; UDP-glucose pyrophosphorylase [Zan 2020]

Protein in Entamoeba histolytica: studied in [Lobelle-Rich 1983]
Substrates and products in Entamoeba histolytica: UTP + alpha-D-galactose 1-phosphate <=> diphosphate + UDP-galactose (reaction at 5% the rate of UDP-glucose synthesis) [Lobelle-Rich 1983]; UTP + alpha-D-glucose 1-phosphate <=> diphosphate + UDP-glucose [Lobelle-Rich 1983]
Molecular weight in Entamoeba histolytica: 45000 Da (gel filtration) [Lobelle-Rich 1983]
Stability in Entamoeba histolytica: reducing agent required for stability [Lobelle-Rich 1983]
Purification in Entamoeba histolytica: 200fold [Lobelle-Rich 1983]

Protein in Typha latifolia: studied in [Hondo 1983]
Substrates and products in Typha latifolia: UTP + alpha-D-glucose 1-phosphate <=> diphosphate + UDP-glucose [Hondo 1983]
Source tissue in Typha latifolia: pollen [Hondo 1983]
Subunits in Typha latifolia: monomer (1 * 55000, SDS-PAGE) [Hondo 1983]
Molecular weight in Typha latifolia: 53000 Da (gel filtration) [Hondo 1983]; 55000 Da (1 * 55000, SDS-PAGE) [Hondo 1983]

Protein in Acanthamoeba castellanii NEFF: Neff [Rudick 1974]
Natural substrates and products in Acanthamoeba castellanii NEFF: UTP + alpha-D-glucose 1-phosphate <=> diphosphate + UDP-glucose (enzyme is induced during amoeba encystment) [Rudick 1974]
Substrates and products in Acanthamoeba castellanii NEFF: no activity with ADP-glucose [Rudick 1974]; no activity with ATP, CTP, and GTP [Rudick 1974]; UTP + alpha-D-glucose 1-phosphate <=> diphosphate + UDP-glucose (highly specific for UTP; product: specific for UDP-glucose) [Rudick 1974]; UTP + alpha-D-glucose 1-phosphate <=> diphosphate + UDP-glucose (reverse reaction: highly specific for UDP-glucose; product: specific for UDP-glucose) [Rudick 1974]

Protein in Streptomyces thermophilus: studied in [Degeest 2000]
Natural substrates and products in Streptomyces thermophilus: UTP + alpha-D-glucose 1-phosphate <=> diphosphate + UDP-glucose (involved in exopolysaccharide biosynthesis) [Degeest 2000]
Substrates and products in Streptomyces thermophilus: UTP + alpha-D-glucose 1-phosphate <=> diphosphate + UDP-glucose [Degeest 2000]
Specific activity in Streptomyces thermophilus: 0.11-0.22 µmol/min/mg (activity in cell extracts of cells grown on different sugar sources) [Degeest 2000]
pH optimum in Streptomyces thermophilus: 7.5 (assay at) [Degeest 2000]
Temperature optimum in Streptomyces thermophilus: 37 °C (assay at) [Degeest 2000]

Protein in Corynebacterium glutamicum: studied in [Thoden 2007a]
Metals and ions in Corynebacterium glutamicum: Magnesium crystallization data, two magnesium ions coordinate to UDP-glucose. Magnesium is involved in catalytic mechanism [Thoden 2007a]
Crystal structure in Corynebacterium glutamicum: in complex with both Mg2+ and UDP-glucose. Residues involved in anchoring the ligand to the active site include the polypeptide chain backbone atoms of Ala20, Gly21, Gly117, Gly180, and Ala214, and the side chains of Glu36, Gln112, Asp143, Glu201, and Lys202. Two magnesium ions are coordinated to the UDP-glucose. An alpha- and a beta-phosphoryl oxygen, three waters, and the side chain of Asp142 ligate the first Mg2+ ion, whereas the second ion is coordinated by an alpha-phosphoryl oxygen and five waters [Thoden 2007a]; in presence of both magnesium and UDP-glucose. Residues anchoring the ligand to the acitve site include polypepetide backbone atoms of A20, G21, G117, G180 and A214 and side chain residues of E36, Q112, D143, E201, and K202. Two magnesium ions coordinate to UDP-glucose [Thoden 2007a]
Purification in Corynebacterium glutamicum: recombinant protein [Thoden 2007a]

Protein in Giardia intestinalis ATCC 50803: GL50803_0029307 (A8BJJ7) [Ebrecht 2015]
Substrates and products in Giardia intestinalis ATCC 50803: no substrates: ATP, GTP, nor CTP [Ebrecht 2015]; TTP + alpha-D-glucose 1-phosphate -> diphosphate + alpha-TDP-glucose [Ebrecht 2015]; UTP + alpha-D-galactose 1-phosphate -> diphosphate + alpha-UDP-galactose [Ebrecht 2015]; UTP + alpha-D-glucose 1-phosphate -> diphosphate + UDP-alpha-D-glucose [Ebrecht 2015]

Protein in Dendrobium catenatum: A0A068BLC7 [Wan 2017]
Expression in Dendrobium catenatum: up-regulated (sucrose addition increases UGP transcription significantly and enhances polysaccharide accumulation accordingly) [Wan 2017]
Localisation in Dendrobium catenatum: cytoplasm [Wan 2017]
Source tissue in Dendrobium catenatum: constitutive expression in all the organs.The highest mRNA content is detected in stems [Wan 2017]; stem (highest mRNA content) [Wan 2017]

Protein in Bifidobacterium bifidum PRL2010: ugpA (M4M6L5) [De Bruyn 2013]
Substrates and products in Bifidobacterium bifidum PRL2010: the activity of UgpA toward glucose 1-phosphate is about 33fold higher than that toward galactose 1-phosphate [De Bruyn 2013]; UTP + alpha-D-galactose 1-phosphate -> diphosphate + UDP-alpha-D-galactose [De Bruyn 2013]; UTP + alpha-D-glucose 1-phosphate -> diphosphate + UDP-alpha-D-glucose [De Bruyn 2013]

Protein in Nostoc sp. PCC 7120: Q8YS18 [Kawano 2014]
Substrates and products in Nostoc sp. PCC 7120: diphosphate + UDP-glucose <=> UTP + alpha-D-glucose 1-phosphate [Kawano 2014]; no substrates: ATP, GTP, CTP, dTTP [Kawano 2014]; UTP + alpha-D-glucose 1-phosphate <=> diphosphate + UDP-glucose (enzyme is highly specific for both UTP and glucose 1-phosphate) [Kawano 2014]

Protein in Sulfurisphaera tokodaii DSM 16993: STK_04520 (Q975F9) [Honda 2017a, Honda 2017b]
Natural substrates and products in Sulfurisphaera tokodaii DSM 16993: UDP + alpha-D-glucose 1-phosphate -> phosphate + UDP-glucose [Honda 2017b]
Substrates and products in Sulfurisphaera tokodaii DSM 16993: UTP + alpha-D-glucose 1-phosphate -> diphosphate + UDP-alpha-D-glucose [Honda 2017a]; UTP + alpha-D-glucose 1-phosphate -> diphosphate + UDP-glucose [Honda 2017b]

Protein in Annona x atemoya: 'Thompson' grafted onto different rootstocks, araticum-de-terra-fria (Annona emarginata Schltdl. H. Rainer var. terra-fria), araticum-mirim (Annona emarginata Schltdl. H. Rainer var. mirim) and biriba (Annona mucosa Schltdl. H. Rainer) [Baron 2016b]
Expression in Annona x atemoya: up-regulated (expression of the UGPase protein is related to graft compatibility in grafted Annona plants. Grafting alters UGPase gene expression. The combination atemoya grafted onto araticum-de-terra-fria (a compatible union) shows higher levels of gene expression during the early stages of grafting development. No significant differences are detected in UGPase enzyme activity between the graft combinations) [Baron 2016b]
Names used in Annona x atemoya: UDP-glucose pyrophosphorylase [Baron 2016b]; UGPase [Baron 2016b]

Protein in Streptomyces thermophilus LY03: studied in [Degeest 2000]
Natural substrates and products in Streptomyces thermophilus LY03: UTP + alpha-D-glucose 1-phosphate <=> diphosphate + UDP-glucose (involved in exopolysaccharide biosynthesis) [Degeest 2000]
Substrates and products in Streptomyces thermophilus LY03: UTP + alpha-D-glucose 1-phosphate <=> diphosphate + UDP-glucose [Degeest 2000]

Protein in Sus scrofa: wild-type and mutant RN- [Hedegaard 2004]
Substrates and products in Sus scrofa: UTP + D-glucose-1-phosphate -> UDP-glucose + diphosphate [Hedegaard 2004]
Specific activity in Sus scrofa: activity of UDPGP is significantly up-regulated in muscle tissues from RN- mutants [Hedegaard 2004]

Protein in Streptomyces hygroscopicus: recombinant protein. Enzyme is part of the validamycin A biosynthetic pathway [Seo 2006]
Substrates and products in Streptomyces hygroscopicus: UTP + alpha-D-glucose 1-phosphate -> diphosphate + UDP-glucose (enzyme is specific for UTP) [Seo 2006]
Names used in Streptomyces hygroscopicus: VldB [Seo 2006]

Protein in Aeromonas hydrophila: studied in [Vilches 2007]
Variants in Aeromonas hydrophila: enzyme gene disruption mutant reduces the survival of Aeromonas hydrophila in serum to less than 1%, decreases the ability of strains to adhere and reduces by 1.5 or 2 log units the virulence of Aeromonas serotype O34 strains in a septicaemia model. The mutant shows two types of lipopolysaccharide structures. The first one corresponds to a rough strain having the complete core, but lacking the terminal galactose residue from the LPS-core and 4-amino-4-deoxyarabinose residues from phosphate groups in lipid A. The second one corresponds to a deeply truncated structure with the LPS-core restricted to one 3-deoxy-D-manno-oct-2-ulosonic acid and three L-glycero-D-manno-heptose residues [Vilches 2007]
Names used in Aeromonas hydrophila: GalU [Vilches 2007]

Protein in Nicotiana tabacum: studied in [Coleman 2006]
Variants in Nicotiana tabacum: overexpression of sucrose synthase and of UDP-glucose pyrophosphorylase. Single transgenic plants show significant increases in the height growth. Double-transgene plants demonstrate an additive effect and are even taller than single-transgene parents. Double-transgene plants may show increases in soluble sugar content. Both enzymes may be markers for sink strength [Coleman 2006]
Application in Nicotiana tabacum: agriculture (overexpression of sucrose synthase and of UDP-glucose pyrophosphorylase. Single transgenic plants show significant increases in the height growth. Double-transgene plants demonstrate an additive effect and are even taller than single-transgene parents. Double-transgene plants may show increases in soluble sugar content. Both enzymes may be markers for sink strength) [Coleman 2006]

Protein in Hevea brasiliensis: studied in [Conti 2007]
Application in Hevea brasiliensis: medicine (UDP glucose diphosphorylase is an allergen in natural rubber latex and able to cause latex-fruit allergy syndroms. It may act as a potential pan-allergen in vegetable foods) [Conti 2007]
Names used in Hevea brasiliensis: UDPGP [Conti 2007]

Protein in Streptococcus equi subsp. zooepidemicus: hasB (Q8GQP9) (ATCC 39920) [Prasad 2010]
Cloning in Streptococcus equi subsp. zooepidemicus: expressed in Lactococcus lactis NZ9000 [Prasad 2010]
Names used in Streptococcus equi subsp. zooepidemicus: uridine diphosphate-glucose pyrophosphorylase [Prasad 2010]

Protein in Trypanosoma brucei 427: ugp (D3HTY9) [Marino 2010]
Natural substrates and products in Trypanosoma brucei 427: UTP + alpha-D-glucose 1-phosphate <=> diphosphate + UDP-glucose [Marino 2010]
Substrates and products in Trypanosoma brucei 427: the enzyme is specific for alpha-D-glucose 1-phosphate, no activity with N-acetylgalactosamine 1-phosphate, N-acetylglucosamine 1-phosphate, or galactosamine 1-phosphate [Marino 2010]

Protein in Annona cherimola: UGP (C0L7E5) (Mill. x Annona squamosa L.) [Baron 2016a]
Application in Annona cherimola: agriculture (grafting alters UGPase gene expression. Atemoya grafted onto araticum-de-terra-fria shows higher levels of gene expression during the early stages of grafting development. No significant differences are detected in UGPase enzyme activity between different graft combinations) [Baron 2016a]
Names used in Annona cherimola: UGP [Baron 2016a]

Protein in Sinorhizobium meliloti: studied in [Medeot 2016]
Post-translational modification in Sinorhizobium meliloti: phosphoprotein (UDP-glucose diphosphorylase ExoN is phosphorylated at tyrosine residues and constitutes an endogenous substrate of the phosphotyrosine phosphatase SMc02309 protein. The UDP-glucose diphosphorylase activity is modulated by SMc02309-mediated tyrosine dephosphorylation. A mutation in the SMc02309 gene decreases exopolysaccharide I production and delays nodulation on Medicago sativa roots) [Medeot 2016]
Names used in Sinorhizobium meliloti: ExoN [Medeot 2016]

Protein in Saccharomyces fragilis: galactose-adopted [Kalckar 1953]
Substrates and products in Saccharomyces fragilis: UTP + alpha-D-glucose 1-phosphate <=> diphosphate + UDP-glucose [Kalckar 1953]

Protein in Sulfurisphaera tokodaii 7: STK_04520 (Q975F9) [Zhang 2005, Zhang 2015]
Substrates and products in Sulfurisphaera tokodaii 7: UTP + alpha-D-glucose 1-phosphate -> diphosphate + UDP-glucose (the multifunctional enzyme also shows activity with UTP + alpha-D-glucose 1-phosphate (EC 2.7.7.24, glucose-1-phosphate thymidylyltransferase), UTP + N-acetylglucosamine 1-phosphate (EC 2.7.7.23, UDP-N-acetylglucosamine diphosphorylase), dTTP + N-acetylglucosamine 1-phosphate (N-acetylglucosamine 1-phosphate thymidylyltransferase), dCTP + alpha-D-glucose 1-phosphate (glucose-1-phosphate cytidylyltransferase), dGTP + alpha-D-glucose 1-phosphate (glucose-1-phosphate guanylyltransferase), dATP + alpha-D-glucose 1-phosphate (glucose-1-phosphate adenylyltransferase). No activity with: alpha-D-glucose 1-phosphate + dATP, alpha-D-glucose 1-phosphate + dCTP, alpha-D-glucose 1-phosphate + dGTP, UTP + alpha-D-mannose1-phosphate, UTP + alpha-D-galactose 1-phosphate, UTP + alpha-D-glucosamine 1-phosphate) [Zhang 2005]

Protein in Streptomyces hygroscopicus KCCM 11405: recombinant protein. Enzyme is part of the validamycin A biosynthetic pathway [Seo 2006]
Substrates and products in Streptomyces hygroscopicus KCCM 11405: UTP + alpha-D-glucose 1-phosphate -> diphosphate + UDP-glucose (enzyme is specific for UTP) [Seo 2006]

Protein in Mycobacterium tuberculosis H37Rv: galU (O05576) [Lai 2008]
Substrates and products in Mycobacterium tuberculosis H37Rv: UTP + alpha-D-glucose 1-phosphate <=> diphosphate + UDP-glucose [Lai 2008]

Protein in Annona emarginata: studied in [Baron 2016a]
Application in Annona emarginata: agriculture (grafting alters UGPase gene expression. Annona cherimola Mill. x Annona squamosa grafted onto Annona emarginata shows higher levels of gene expression during the early stages of grafting development. No significant differences are detected in UGPase enzyme activity between different graft combinations) [Baron 2016a]

Protein in Euglena gracilis UTEX 753: studied in [Muchut 2018]
Natural substrates and products in Euglena gracilis UTEX 753: UTP + alpha-D-glucose 1-phosphate -> diphosphate + UDP-glucose [Muchut 2018]

Protein in Thermocrispum agreste DSM 44070: A0A2W4LV58 [Kumpf 2020]
Natural substrates and products in Thermocrispum agreste DSM 44070: UTP + alpha-D-glucose 1-phosphate -> diphosphate + UDP-glucose [Kumpf 2020]

Protein in Verticillium dahliae V07DF2: studied in [Deng 2020]
Natural substrates and products in Verticillium dahliae V07DF2: UTP + alpha-D-glucose 1-phosphate -> diphosphate + UDP-glucose [Deng 2020]

Protein in Grifola frondosa CGMCC 5.626: studied in [Zan 2020]
Natural substrates and products in Grifola frondosa CGMCC 5.626: UTP + alpha-D-glucose 1-phosphate -> diphosphate + UDP-glucose [Zan 2020]

Protein in Helicobacter pylori 26 695: studied in [Kim 2004]

Protein in Aureobasidium pullulans CJ001: isolated from sea mud [Pan 2013]

Protein in Arabidopsis thaliana Col-0: var. Landsberg erecta, gene UGP1, a sucrose-induced gene [Chivasa 2013]

Protein in Sinorhizobium meliloti 2011: studied in [Medeot 2016]

References:
[Kalckar 1953] Kalckar, H.M. The role of phosphoglycosyl compounds in the biosynthesis of nucleosides and nucleotides (1953), Biochim. Biophys. Acta, 12, 250-264.
[Lobelle-Rich 1983] Lobelle-Rich, P.A.; Reeves, R.E. Separation and characterization of two UTP-utilizing hexose phosphate uridylyltransferases from Entamoeba histolytica (1983), Mol. Biochem. Parasitol., 7, 173-182.
[Hondo 1983] Hondo, T.; Hara, A.; Funaguma, T. The purification and some properties of the UDP-glucose pyrophosphorylase from pollen of Typha latifolia L. (1983), Plant Cell Physiol., 24, 61-69.
[Rudick 1974] Rudick, V.L.; Weisman, R.A. Uridine diphosphate glucose pyrophosphorylase of Acanthamoeba castellanii. Purification, kinetic, and developmental studies (1974), J. Biol. Chem., 249, 7832-7840.
[Degeest 2000] Degeest, B.; De Vuyst, L. Correlation of activities of the enzymes a-phosphoglucomutase, UDP-galactose 4-epimerase, and UDP-glucose pyrophosphorylase with exopolysaccharide biosynthesis by Streptococcus thermophilus LY03 (2000), Appl. Environ. Microbiol., 66, 3519-3527.
[Kim 2004] Kim, H.; Wu, C.A.; Kim, D.Y.; Han, Y.H.; Ha, S.C.; Kim, C.S.; Suh, S.W.; Kim, K.K. Crystallization and preliminary X-ray crystallographic study of UDP-glucose pyrophosphorylase (UGPase) from Helicobacter pylori (2004), ACTA CRYSTALLOGR. SECT. D, 60, 1447-1449.
[Zhang 2005] Zhang, Z.; Tsujimura, M.; Akutsu, J.; Sasaki, M.; Tajima, H.; Kawarabayasi, Y. Identification of an extremely thermostable enzyme with dual sugar-1-phosphate nucleotidylyltransferase activities from an acidothermophilic archaeon, Sulfolobus tokodaii strain 7 (2005), J. Biol. Chem., 280, 9698-9705.
[Hedegaard 2004] Hedegaard, J.; Horn, P.; Lametsch, R.; Sondergaard Moller, H.; Roepstorff, P.; Bendixen, C.; Bendixen, E. UDP-glucose pyrophosphorylase is upregulated in carriers of the porcine RN- mutation in the AMP-activated protein kinase (2004), Proteomics, 4, 2448-2454.
[Meng 2007] Meng, M.; Geisler, M.; Johansson, H.; Mellerowicz, E.J.; Karpinski, S.; Kleczkowski, L.A. Differential tissue/organ-dependent expression of two sucrose- and cold-responsive genes for UDP-glucose pyrophosphorylase in Populus (2007), Gene, 389, 186-195.
[Seo 2006] Seo, M.; Im, E.; Singh, D.; Rajkarnikar, A.; Kwon, H.; Hyun, C.; Suh, J.; Pyun, Y.; Kim, S. Characterization of D-glucose alpha -1-phosphate uridylyltransferase (VldB) and glucokinase (VldC) involved in validamycin biosynthesis of Streptomyces hygroscopicus var. limoneus KCCM 11405 (2006), J. Microbiol. Biotechnol., 16, 1311-1315.
[Vilches 2007] Vilches, S.; Canals, R.; Wilhelms, M.; Salo, M.T.; Knirel, Y.A.; Vinogradov, E.; Merino, S.; Tomas, J.M. Mesophilic Aeromonas UDP-glucose pyrophosphorylase (GalU) mutants show two types of lipopolysaccharide structures and reduced virulence (2007), Microbiology, 153, 2393-2404.
[Coleman 2006] Coleman, H.D.; Ellis, D.D.; Gilbert, M.; Mansfield, S.D. Up-regulation of sucrose synthase and UDP-glucose pyrophosphorylase impacts plant growth and metabolism (2006), Plant Biotechnol. J., 4, 87-101.
[Thoden 2007a] Thoden, J.B.; Holden, H.M. Active site geometry of glucose-1-phosphate uridylyltransferase (2007), Protein Sci., 16, 1379-1388.
[Conti 2007] Conti, A.; Giuffrida, M.G.; Hoffmann-Sommergruber, K.; Wagner, S.; Amato, S.; Mistrello, G.; Asero, R. Identification of latex UDP glucose pyrophosphorylase (Hev b UDPGP) as a novel cause of latex fruit allergy syndrome (2007), Eur. Ann. Allergy Clin. Immunol., 39, 116-118.
[Prasad 2010] Prasad, S.B.; Jayaraman, G.; Ramachandran, K.B. Hyaluronic acid production is enhanced by the additional co-expression of UDP-glucose pyrophosphorylase in Lactococcus lactis (2010), Appl. Microbiol. Biotechnol., 86, 273-283.
[Lai 2008] Lai, X.; Wu, J.; Chen, S.; Zhang, X.; Wang, H. Expression, purification, and characterization of a functionally active Mycobacterium tuberculosis UDP-glucose pyrophosphorylase (2008), Protein Expr. Purif., 61, 50-56.
[Pan 2013] Pan, S.; Yao, D.; Chen, J.; Wu, S. Influence of controlled pH on the activity of UDPG-pyrophosphorylase in Aureobasidium pullulans (2013), Carbohydr. Polym., 92, 629-632.
[Marino 2010] Marino, K.; Guether, M.L.; Wernimont, A.K.; Amani, M.; Hui, R.; Ferguson, M.A. Identification, subcellular localization, biochemical properties, and high-resolution crystal structure of Trypanosoma brucei UDP-glucose pyrophosphorylase (2010), Glycobiology, 20, 1619-1630.
[Chivasa 2013] Chivasa, S.; Tome, D.F.; Slabas, A.R. UDP-glucose pyrophosphorylase is a novel plant cell death regulator (2013), J. Proteome Res., 12, 1743-1753.
[Zhang 2015] Zhang, Z.; Shimizu, Y.; Kawarabayasi, Y. Characterization of the amino acid residues mediating the unique amino-sugar-1-phosphate acetyltransferase activity of the archaeal ST0452 protein (2015), Extremophiles, 19, 417-427.
[Baron 2016a] Baron, D.; Bravo, J.; Maia, I.; Pina, A.; Ferreira, G. UGP gene expression and UDP-glucose pyrophosphorylase enzymatic activity in grafting annonaceous plants (2016), Acta Physiol. Plant., 38, 79.
[De Bruyn 2013] De Bruyn, F.; Beauprez, J.; Maertens, J.; Soetaert, W.; De Mey, M. Unraveling the Leloir pathway of Bifidobacterium bifidum: significance of the uridylyltransferases (2013), Appl. Environ. Microbiol., 79, 7028-7035.
[Ebrecht 2015] Ebrecht, A.C.; Asencion Diez, M.D.; Piattoni, C.V.; Guerrero, S.A.; Iglesias, A.A. The UDP-glucose pyrophosphorylase from Giardia lamblia is redox regulated and exhibits promiscuity to use galactose-1-phosphate (2015), Biochim. Biophys. Acta, 1850, 88-96.
[Wan 2017] Wan, R.; Sun, J.; He, T.; Hu, Y.; Zhao, Y.; Wu, Y.; Chun, Z. Cloning cDNA and functional characterization of UDP-glucose pyrophosphorylase in Dendrobium officinale (2017), Biol. Plant., 61, 147-154.
[Kawano 2014] Kawano, Y.; Sekine, M.; Ihara, M. Identification and characterization of UDP-glucose pyrophosphorylase in cyanobacteria Anabaena sp. PCC 7120 (2014), J. Biosci. Bioeng., 117, 531-538.
[Medeot 2016] Medeot, D.B.; Romina Rivero, M.; Cendoya, E.; Contreras-Moreira, B.; Rossi, F.A.; Fischer, S.E.; Becker, A.; Jofre, E. Sinorhizobium meliloti low molecular mass phosphotyrosine phosphatase SMc02309 modifies activity of the UDP-glucose pyrophosphorylase ExoN involved in succinoglycan biosynthesis (2016), Microbiology, 162, 552-563.
[Li 2014] Li, N.; Wang, L.; Zhang, W.; Takechi, K.; Takano, H.; Lin, X. Overexpression of UDP-glucose pyrophosphorylase from Larix gmelinii enhances vegetative growth in transgenic Arabidopsis thaliana (2014), Plant Cell Rep., 33, 779-791.
[Honda 2017a] Honda, Y.; Zang, Q.; Shimizu, Y.; Dadashipour, M.; Zhang, Z.; Kawarabayasi, Y. Increasing the thermostable sugar-1-phosphate nucleotidylyltransferase activities of the archaeal ST0452 protein through site saturation mutagenesis of the 97th amino acid position (2017), Appl. Environ. Microbiol., 83, e02291 .
[Honda 2017b] Honda, Y.; Zang, Q.; Shimizu, Y.; Dadashipour, M.; Zhang, Z.; Kawarabayasi, Y. Increasing the thermostable sugar-1-phosphate nucleotidylyltransferase activities of the archaeal ST0452 protein through site saturation mutagenesis of the 97th amino acid position (2017), Appl. Environ. Microbiol., 83, e02291-16 .
[Baron 2016b] Baron, D.; Bravo, J.; Maia, I.; Pina, A.; Ferreira, G. UGP gene expression and UDP-glucose pyrophosphorylase enzymatic activity in grafting annonaceous plants (2016), Acta Physiol. Plant., 38, 1-8 .
[Muchut 2018] Muchut, R.J.; Calloni, R.D.; Herrera, F.E.; Garay, S.A.; Arias, D.G.; Iglesias, A.A.; Guerrero, S.A. Elucidating paramylon and other carbohydrate metabolism in Euglena gracilis Kinetic characterization, structure and cellular localization of UDP-glucose pyrophosphorylase (2018), Biochimie, 154, 176-186 .
[Kumpf 2020] Kumpf, A.; Kowalczykiewicz, D.; Szymanska, K.; Mehnert, M.; Bento, I.; Lochowicz, A.; Pollender, A.; Jarzebski, A.; Tischler, D. Immobilization of the highly active UDP-glucose pyrophosphorylase from Thermocrispum agreste provides a highly efficient biocatalyst for the production of UDP-glucose (2020), Front. Bioeng. Biotechnol., 8, 740 .
[Deng 2020] Deng, S.; Yao, C.; Zhang, X.; Jia, Z.; Shan, C.; Luo, X.; Lin, L. Involvement of UDP-glucose pyrophosphorylase from Verticillium dahliae in cell morphogenesis, stress responses, and host infection (2020), Fungal Biol., 124, 648-660 .
[Zan 2020] Zan, X.Y.; Wu, X.H.; Cui, F.J.; Zhu, H.A.; Sun, W.J.; Jiang, L.H.; Tao, T.L.; Zhao, X. UDP-glucose pyrophosphorylase gene affects mycelia growth and polysaccharide synthesis of Grifola frondosa (2020), Int. J. Biol. Macromol., 161, 1161-1170 .